Reaction: 2 reduced [rubredoxin] (MNXM1090034) + NAD(+) (MNXM8) = 2 oxidized [rubredoxin] (MNXM1090035) + NADH (MNXM10)
Not balanced or not checked.

The same reaction in each source database:
- Rhea: 2 reduced [rubredoxin] + NAD(+) + H(+) = 2 oxidized [rubredoxin] + NADH

Names: rubredoxin--NAD(+) reductase; rubredoxin--NAD(P)(+) reductase
EC numbers: 1.18.1.1 (rubredoxin--NAD(+) reductase); 1.18.1.4 (rubredoxin--NAD(P)(+) reductase)
Source identifiers: Rhea 18597
MetaNetX MNXR165955
